Antirrhinoside
KEGG compound C09768

Properties
  Formula: C15H22O10
  Exact mass: 362.1213
  Mol weight: 362.33

Classification
  Phytochemical compounds > Terpenoids > Monoterpenoids (C10) > Iridoids
  Glycosides > O-glycosides > Iridoid glycosides

Cross-references
  CAS: 20770-65-4
  PubChem: 11956
  ChEBI: 2765
  KNApSAcK: C00003071
  J-GLOBAL: J16.280I
